Benzyl cyanide (cpd14795) in ModelSEED biochemistry

formula C8H7N, charge 0, mass 117.0; SMILES N#CCc1ccccc1; InChIKey SUSQOBVLVYHIEX-UHFFFAOYSA-N

Synonyms: Phenylacetonitrile; phenylacetonitrile

KEGG C16074; MetaCyc PHENYLACETONITRILE; ChEBI 25979

Formed in:
- (Z)-Phenylacetaldehyde oxime => H2O + Benzyl cyanide (rxn07454, EC 4.99.1.7)
- NH3 + PACT => 2 H2O + H+ + Benzyl cyanide (rxn07645, EC 3.5.5.1)
- benzylglucosinolate aglycone => Sulfate + S + Benzyl cyanide (rxn22321)
- phenylacetaldoxime <=> H2O + Benzyl cyanide (rxn32570, EC 4.99.1.7)
- Benzyl cyanide [inside] <=> Benzyl cyanide [outside] (rxn33026)
Consumed in:
- H2O + Benzyl cyanide <=> 2-Phenylacetamide (rxn07644, EC 4.2.1.84)
- 2 H2O + Benzyl cyanide => NH3 + Phenylacetic acid (rxn39880)
- O2 + Benzyl cyanide + Reduced flavin <=> H2O + H+ + Mandelonitrile + Flavin (rxn44098, EC 1.14.14.77)
- O2 + Benzyl cyanide + reduced [NADPH--hemoprotein reductase] <=> H2O + H+ + Mandelonitrile + oxidized [NADPH--hemoprotein reductase] (rxn53271)